Candidate Genes and Pathways in Rice Co-Responding to Drought and Salt Identified by gcHap Network
Candidate Genes and Pathways in Rice Co-Responding to Drought and Salt Identified by gcHap Network. Zhiqi Hao, et al. Int J Mol Sci. 2022 Apr;23(7):4016. PMC8999833, F1

Diagram of reaction mechanisms involving drought and salt in rice. The left box of the larger picture is the regular mechanism of underground and aboveground parts under drought stress. Root composition can affect the water absorption and it is crucial to improve plant drought resistance. Leaf morphology and stomatal conductance of aboveground plants play a decisive role in water retention. The right box is the response mechanism under salt stress. The rejection of Na+ in roots can reduce the accumulation of Na+ in tissues. The response mechanisms of ion transport, reactive oxygen species and Ca2+ content in aboveground parts can effectively alleviate the effects of salt stress. The rightmost box shows the co-response mechanism under drought and salt stress. Some secondary messengers, such as Ca2+, and ROS can alleviate the damage of osmotic stress to plants and improve the drought and salt tolerance through ABA-dependent and ABA-independent pathways. The main components in the core ABA signaling transduction pathway include ABA receptor PYLs, SnRK2s, ABA co-receptor branch type A 2C protein phosphatase (PP2Cs) and SnRK2.
